Enzyme: all-trans-nonaprenyl diphosphate synthase [geranyl-diphosphate specific]
EC 2.5.1.84
Class: Transferases > Transferring alkyl or aryl groups, other than methyl groups > Transferring alkyl or aryl groups, other than methyl groups (only sub-subclass identified to date)
Systematic name: geranyl-diphosphate:isopentenyl-diphosphate transtransferase (adding 7 isopentenyl units)
Also called: nonaprenyl diphosphate synthase (ambiguous); solanesyl diphosphate synthase (ambiguous); SolPP synthase (ambiguous); SPP-synthase (ambiguous); SPP synthase (ambiguous); solanesyl-diphosphate synthase (ambiguous); OsSPS2

Reaction
- geranyl diphosphate + 7 isopentenyl diphosphate = 7 diphosphate + all-trans-nonaprenyl diphosphate

Reactions in KEGG
- Geranyl diphosphate + 7 Isopentenyl diphosphate <=> all-trans-Nonaprenyl diphosphate + 7 Diphosphate (R09250)

Substrates
- geranyl diphosphate; isopentenyl diphosphate

Products
- diphosphate; all-trans-nonaprenyl diphosphate

Pathways
- Terpenoid backbone biosynthesis (map00900)
- Biosynthesis of secondary metabolites (map01110)

Comment
- (2E,6E)-Farnesyl diphosphate and geranylgeranyl diphosphate are less effective as substrates than geranyl diphosphate. The enzyme is involved in the synthesis of the side chain of menaquinone-9 [1]. In Oryza sativa the enzyme SPS2 is involved in providing solanesyl diphosphate for plastoquinone-9 formation [3].

Orthologs
- all-trans-nonaprenyl-diphosphate synthase (SPS, sds, K05356): Arabidopsis SPS2, SPS1

History
- EC 2.5.1.84 created 1972 as EC 2.5.1.11, part transferred 2010 to EC 2.5.1.84

References
- Sagami H et al. Solanesyl pyrophosphate synthetase from Micrococcus lysodeikticus. Biochemistry 16:4616-22 (1977) PMID:911777
- Fujii H et al. Variable product specificity of solanesyl pyrophosphate synthetase. Biochem Biophys Res Commun 96:1648-53 (1980) PMID:7447947
- Ohara K et al. Two solanesyl diphosphate synthases with different subcellular localizations and  their respective physiological roles in Oryza sativa. J Exp Bot 61:2683-92 (2010) PMID:20421194
- Ohnuma S et al. Purification of solanesyl-diphosphate synthase from Micrococcus luteus. A new class of prenyltransferase. J Biol Chem 266:23706-13 (1991) PMID:1748647
- Gotoh T et al. Farnesyl diphosphate synthase and solanesyl diphosphate synthase reactions of diphosphate-modified allylic analogs: the significance of the diphosphate linkage involved in the allylic substrates for prenyltransferase. J Biochem 112:20-7 (1992) PMID:1429508
- Teclebrhan H et al. Biosynthesis of the side chain of ubiquinone:trans-prenyltransferase in rat liver microsomes. J Biol Chem 268:23081-6 (1993) PMID:8226825
